EC 5.4.99.12: tRNA pseudouridine(38-40) synthase (part 2 of 2)

Reaction catalysed:
- uridine(38/39/40) in tRNA = pseudouridine(38/39/40) in tRNA
Other names: PSUI; tRNA pseudouridylate synthase I
Comments:
- The uridylate residues at positions 38, 39 and 40 of nearly all tRNAs are isomerized to pseudouridine.
- TruA specifically modifies uridines at positions 38, 39, and/or 40 in the anticodon stem loop of tRNAs with highly divergent sequences and structures.
Class: Isomerases (EC 5.-.-.-) > Intramolecular transferases (EC 5.4.-.-) > Transferring other groups (EC 5.4.99.-)
Rhea reactions: uridine(38/39/40) in tRNA = pseudouridine(38/39/40) in tRNA (RHEA:22376)

- Methanobrevibacter smithii (strain ATCC 35061 / DSM 861 / OCM 144 / PS): truA (A5ULI2)
- Methanocaldococcus jannaschii (strain ATCC 43067 / DSM 2661 / JAL-1 / JCM 10045 / NBRC 100440) (Methanococcus jannaschii): truA (Q59069)
- Methanocella arvoryzae (strain DSM 22066 / NBRC 105507 / MRE50): truA (Q0W2P8)
- Methanococcoides burtonii (strain DSM 6242 / NBRC 107633 / OCM 468 / ACE-M): truA (Q12VJ7)
- Methanococcus maripaludis (strain C6 / ATCC BAA-1332): truA (A9A828)
- Methanococcus maripaludis (strain DSM 14266 / JCM 13030 / NBRC 101832 / S2 / LL): truA (Q6M0K2)
- Methanocorpusculum labreanum (strain ATCC 43576 / DSM 4855 / Z): truA (A2SU30)
- Methanoculleus marisnigri (strain ATCC 35101 / DSM 1498 / JR1): truA (A3CXX4)
- Methanopyrus kandleri (strain AV19 / DSM 6324 / JCM 9639 / NBRC 100938): truA (Q8TWZ3)
- Methanosarcina acetivorans (strain ATCC 35395 / DSM 2834 / JCM 12185 / C2A): truA (Q8TU65)
- Methanosarcina barkeri (strain Fusaro / DSM 804): truA (Q46CU8)
- Methanosarcina mazei (strain ATCC BAA-159 / DSM 3647 / Goe1 / Go1 / JCM 11833 / OCM 88) (Methanosarcina frisia): truA (Q8PWT1)
- Methanosphaera stadtmanae (strain ATCC 43021 / DSM 3091 / JCM 11832 / MCB-3): truA (Q2NHB4)
- Methanosphaerula palustris (strain ATCC BAA-1556 / DSM 19958 / E1-9c): truA (B8GFU5)
- Methanothermobacter thermautotrophicus (strain ATCC 29096 / DSM 1053 / JCM 10044 / NBRC 100330 / Delta H) (Methanobacterium thermoautotrophicum): truA (O26928)
- Methanothrix thermoacetophila (strain DSM 6194 / JCM 14653 / NBRC 101360 / PT) (Methanosaeta thermophila): truA (A0B7V0)
- Methylacidiphilum infernorum (isolate V4) (Methylokorus infernorum (strain V4)): truA (B3E0A0)
- Methylibium petroleiphilum (strain ATCC BAA-1232 / LMG 22953 / PM1): truA (A2SHS6)
- Methylobacillus flagellatus (strain ATCC 51484 / DSM 6875 / VKM B-1610 / KT): truA (Q1H0L9)
- Methylobacterium nodulans (strain LMG 21967 / CNCM I-2342 / ORS 2060): truA (B8IFQ2)
- Methylobacterium radiotolerans (strain ATCC 27329 / DSM 1819 / JCM 2831 / NBRC 15690 / NCIMB 10815 / 0-1): truA (B1M6N9)
- Methylobacterium sp. (strain 4-46): truA (B0UP40)
- Methylocella silvestris (strain DSM 15510 / CIP 108128 / LMG 27833 / NCIMB 13906 / BL2): truA (B8ENG8)
- Methylococcus capsulatus (strain ATCC 33009 / NCIMB 11132 / Bath): truA (Q604P1)
- Methylorubrum extorquens (strain CM4 / NCIMB 13688) (Methylobacterium extorquens): truA (B7KVW3)
- Methylorubrum extorquens (strain PA1) (Methylobacterium extorquens): truA (A9W377)
- Methylorubrum populi (strain ATCC BAA-705 / NCIMB 13946 / BJ001) (Methylobacterium populi): truA (B1ZGA6)
- Moorella thermoacetica (strain ATCC 39073 / JCM 9320): truA (Q2RFT1)
- Mus musculus (Mouse): Pus1 (Q9WU56), Pusl1 (A2ADA5)
- Mycobacterium bovis (strain ATCC BAA-935 / AF2122/97): truA (P65847)
- Mycobacterium leprae (strain TN): truA (Q9X796)
- Mycobacterium tuberculosis (strain ATCC 25618 / H37Rv): truA (P9WHP9)
- Mycobacterium tuberculosis (strain CDC 1551 / Oshkosh): truA (P9WHP8)
- Mycolicibacterium paratuberculosis (strain ATCC BAA-968 / K-10) (Mycobacterium paratuberculosis): truA (Q73S41)
- Mycoplasma capricolum subsp. capricolum (strain California kid / ATCC 27343 / NCTC 10154): truA (Q2SRI4)
- Mycoplasma mycoides subsp. mycoides SC (strain CCUG 32753 / NCTC 10114 / PG1): truA (Q6MSQ4)
- Mycoplasmoides gallisepticum (strain R(low / passage 15 / clone 2)) (Mycoplasma gallisepticum): truA (Q7NAQ9)
- Mycoplasmoides genitalium (strain ATCC 33530 / DSM 19775 / NCTC 10195 / G37) (Mycoplasma genitalium): truA (P47428)
- Mycoplasmoides pneumoniae (strain ATCC 29342 / M129 / Subtype 1) (Mycoplasma pneumoniae): truA (Q50291)
- Myxococcus xanthus: truA (Q93NE2)
- Nanoarchaeum equitans (strain Kin4-M): truA (P60354)
- Natranaerobius thermophilus (strain ATCC BAA-1301 / DSM 18059 / JW/NM-WN-LF): truA (B2A4Q5)
- Natronomonas pharaonis (strain ATCC 35678 / DSM 2160 / CIP 103997 / JCM 8858 / NBRC 14720 / NCIMB 2260 / Gabara) (Halobacterium pharaonis): truA (Q3IMP6)
- Neisseria gonorrhoeae (strain ATCC 700825 / FA 1090): truA (Q5F5V8)
- Neisseria gonorrhoeae (strain NCCP11945): truA (B4RR02)
- Neisseria meningitidis serogroup A / serotype 4A (strain DSM 15465 / Z2491): truA (Q9JWF1)
- Neisseria meningitidis serogroup B (strain ATCC BAA-335 / MC58): truA (Q9JXI2)
- Neisseria meningitidis serogroup C (strain 053442): truA (A9M0B8)
- Neisseria meningitidis serogroup C / serotype 2a (strain ATCC 700532 / DSM 15464 / FAM18): truA (A1KWB6)
- Nitratidesulfovibrio vulgaris (strain ATCC 29579 / DSM 644 / CCUG 34227 / NCIMB 8303 / VKM B-1760 / Hildenborough) (Desulfovibrio vulgaris): truA (Q72DL8)
- Nitratidesulfovibrio vulgaris (strain DP4) (Desulfovibrio vulgaris): truA (A1VF73)
- Nitratidesulfovibrio vulgaris (strain DSM 19637 / Miyazaki F) (Desulfovibrio vulgaris): truA (B8DRQ6)
- Nitrobacter hamburgensis (strain DSM 10229 / NCIMB 13809 / X14): truA (Q1QH76)
- Nitrobacter winogradskyi (strain ATCC 25391 / DSM 10237 / CIP 104748 / NCIMB 11846 / Nb-255): truA (Q3SN27)
- Nitrosococcus oceani (strain ATCC 19707 / BCRC 17464 / JCM 30415 / NCIMB 11848 / C-107): truA (Q3JCC0)
- Nitrosomonas europaea (strain ATCC 19718 / CIP 103999 / KCTC 2705 / NBRC 14298): truA (Q820P8)
- Nitrosomonas eutropha (strain DSM 101675 / C91 / Nm57): truA (Q0AGX7)
- Nocardia farcinica (strain IFM 10152): truA (Q5Z1K7)
- Nostoc sp. (strain PCC 7120 / SAG 25.82 / UTEX 2576): truA (Q8YPK5)
- Oceanobacillus iheyensis (strain DSM 14371 / CIP 107618 / JCM 11309 / KCTC 3954 / HTE831): truA (Q8CXP1)
- Oenococcus oeni (strain ATCC BAA-331 / PSU-1): truA (Q04G54)
- Oleidesulfovibrio alaskensis (strain ATCC BAA-1058 / DSM 17464 / G20) (Desulfovibrio alaskensis): truA (Q30XU3)
- Onion yellows phytoplasma (strain OY-M): truA (P60351)
- Orientia tsutsugamushi (strain Boryong) (Rickettsia tsutsugamushi): truA (A5CET3)
- Orientia tsutsugamushi (strain Ikeda) (Rickettsia tsutsugamushi): truA (B3CSN9)
- Parabacteroides distasonis (strain ATCC 8503 / DSM 20701 / CIP 104284 / JCM 5825 / NCTC 11152): truA (A6LDA7)
- Paraburkholderia phymatum (strain DSM 17167 / CIP 108236 / LMG 21445 / STM815) (Burkholderia phymatum): truA (B2JQE6)
- Paraburkholderia phytofirmans (strain DSM 17436 / LMG 22146 / PsJN) (Burkholderia phytofirmans): truA (B2T9N4)
- Paraburkholderia xenovorans (strain LB400): truA (Q13S27)
- Paracidovorax citrulli (strain AAC00-1) (Acidovorax citrulli): truA (A1TLH0)
- Paracoccus denitrificans (strain Pd 1222): truA (A1AZF2)
- Paramagnetospirillum magneticum (strain ATCC 700264 / AMB-1) (Magnetospirillum magneticum): truA (Q2WAT0)
- Parasynechococcus marenigrum (strain WH8102): truA (Q7TTT1)
- Parvibaculum lavamentivorans (strain DS-1 / DSM 13023 / NCIMB 13966): truA (A7HPQ3)
- Pasteurella multocida (strain Pm70): truA (P57861)
- Pectobacterium atrosepticum (strain SCRI 1043 / ATCC BAA-672) (Erwinia carotovora subsp. atroseptica): truA (Q6D2N7)
- Pelagibacter ubique (strain HTCC1062): truA (Q4FNF9)
- Pelobacter propionicus (strain DSM 2379 / NBRC 103807 / OttBd1): truA (A1AUF4)
- Pelodictyon phaeoclathratiforme (strain DSM 5477 / BU-1): truA (B4SA76)
- Petrotoga mobilis (strain DSM 10674 / SJ95): truA (A9BGW7)
- Photobacterium profundum (strain SS9): truA (Q6LNU5)
- Photorhabdus laumondii subsp. laumondii (strain DSM 15139 / CIP 105565 / TT01) (Photorhabdus luminescens subsp. laumondii): truA (Q7MB17)
- Phytoplasma mali (strain AT): truA (B3R022)
- Picosynechococcus sp. (strain ATCC 27264 / PCC 7002 / PR-6) (Agmenellum quadruplicatum): truA (B1XJI2)
- Picrophilus torridus (strain ATCC 700027 / DSM 9790 / JCM 10055 / NBRC 100828 / KAW 2/3): truA (Q6L0Y7)
- Polaromonas naphthalenivorans (strain CJ2): truA (A1VRR5)
- Polaromonas sp. (strain JS666 / ATCC BAA-500): truA (Q126M3)
- Polynucleobacter asymbioticus (strain DSM 18221 / CIP 109841 / QLW-P1DMWA-1) (Polynucleobacter necessarius subsp. asymbioticus): truA (A4SWX4)
- Polynucleobacter necessarius subsp. necessarius (strain STIR1): truA (B1XV49)
- Porphyromonas gingivalis (strain ATCC 33277 / DSM 20709 / CIP 103683 / JCM 12257 / NCTC 11834 / 2561): truA (B2RIV6)
- Prochlorococcus marinus (strain AS9601): truA (A2BTB3)
- Prochlorococcus marinus (strain MIT 9211): truA (A9BCM2)
- Prochlorococcus marinus (strain MIT 9215): truA (A8G737)
- Prochlorococcus marinus (strain MIT 9301): truA (A3PF23)
- Prochlorococcus marinus (strain MIT 9303): truA (A2CC53)
- Prochlorococcus marinus (strain MIT 9312): truA (Q318K9)
- Prochlorococcus marinus (strain MIT 9313): truA (Q7TUP1)
- Prochlorococcus marinus (strain MIT 9515): truA (A2BYR1)
- Prochlorococcus marinus (strain SARG / CCMP1375 / SS120): truA (Q7V9Y7)
- Prochlorococcus marinus subsp. pastoris (strain CCMP1986 / NIES-2087 / MED4): truA (Q7TU31)
- Protochlamydia amoebophila (strain UWE25): truA1 (Q6MEE7), truA2 (Q6MDE3)
- Pseudoalteromonas atlantica (strain T6c / ATCC BAA-1087): truA (Q15VG2)
- Pseudoalteromonas translucida (strain TAC 125): truA (Q3IF40)
- Pseudomonas aeruginosa (strain ATCC 15692 / DSM 22644 / CIP 104116 / JCM 14847 / LMG 12228 / 1C / PRS 101 / PAO1): truA (O87016)
- Pseudothermotoga lettingae (strain ATCC BAA-301 / DSM 14385 / NBRC 107922 / TMO) (Thermotoga lettingae): truA (A8F526)
- Psychromonas ingrahamii (strain DSM 17664 / CCUG 51855 / 37): truA (A1SW72)
- Pyrobaculum aerophilum (strain ATCC 51768 / DSM 7523 / JCM 9630 / CIP 104966 / NBRC 100827 / IM2): truA (Q8ZXR6)
- Pyrobaculum arsenaticum (strain DSM 13514 / JCM 11321 / PZ6): truA (A4WHI1)
- Pyrobaculum calidifontis (strain DSM 21063 / JCM 11548 / VA1): truA (A3MU09)
- Pyrobaculum islandicum (strain DSM 4184 / JCM 9189 / GEO3): truA (A1RU12)
- Pyrobaculum neutrophilum (strain DSM 2338 / JCM 9278 / NBRC 100436 / V24Sta) (Thermoproteus neutrophilus): truA (B1YAT9)
- Pyrococcus abyssi (strain GE5 / Orsay): truA (Q9UZZ3)
- Pyrococcus furiosus (strain ATCC 43587 / DSM 3638 / JCM 8422 / Vc1): truA (Q8U2C1)
- Pyrococcus horikoshii (strain ATCC 700860 / DSM 12428 / JCM 9974 / NBRC 100139 / OT-3): truA (O58941)
- Ralstonia nicotianae (strain ATCC BAA-1114 / GMI1000) (Ralstonia solanacearum): truA (Q8XXX8)
- Ralstonia pickettii (strain 12J): truA (B2U6Z1)
- Rattus norvegicus (Rat): Pus1 (Q4KM92)
- Rhizobium leguminosarum bv. trifolii (strain WSM2304): truA (B5ZN21)
- Rhizobium meliloti (strain 1021) (Ensifer meliloti) (Sinorhizobium meliloti): truA (Q92SH4)
- Rhizorhabdus wittichii (strain DSM 6014 / CCUG 31198 / JCM 15750 / NBRC 105917 / EY 4224 / RW1) (Sphingomonas wittichii): truA (A5VDL9)
- Rhodopirellula baltica (strain DSM 10527 / NCIMB 13988 / SH1): truA (Q7TU07)
- Rhodopseudomonas palustris (strain ATCC BAA-98 / CGA009): truA (P60352)
- Rhodopseudomonas palustris (strain BisA53): truA (Q07TX2)
- Rhodopseudomonas palustris (strain BisB18): truA (Q21B58)
- Rhodopseudomonas palustris (strain BisB5): truA (Q13F20)
- Rhodopseudomonas palustris (strain HaA2): truA (Q2J2C4)
- Rhodospirillum centenum (strain ATCC 51521 / SW): truA (B6IPI0)
- Rhodospirillum rubrum (strain ATCC 11170 / ATH 1.1.1 / DSM 467 / LMG 4362 / NCIMB 8255 / S1): truA (Q2RNZ9)
- Rickettsia africae (strain ESF-5): truA (C3PLZ3)
- Rickettsia akari (strain Hartford): truA (A8GQ80)
- Rickettsia bellii (strain OSU 85-389): truA (A8GUM4)
- Rickettsia bellii (strain RML369-C): truA (Q1RKH3)
- Rickettsia canadensis (strain McKiel): truA (A8F079)
- Rickettsia conorii (strain ATCC VR-613 / Malish 7): truA (Q92FZ9)
- Rickettsia felis (strain ATCC VR-1525 / URRWXCal2) (Rickettsia azadi): truA (Q4UJT2)
- Rickettsia peacockii (strain Rustic): truA (C4K2W2)
- Rickettsia prowazekii (strain Madrid E): truA (Q9ZCA3)
- Rickettsia rickettsii (strain Iowa): truA (B0BVL0)
- Rickettsia rickettsii (strain Sheila Smith): truA (A8GU17)
- Rickettsia typhi (strain ATCC VR-144 / Wilmington): truA (Q68VQ6)
- Rippkaea orientalis (strain PCC 8801 / RF-1) (Cyanothece sp. (strain PCC 8801)): truA (B7K222)
- Roseiflexus castenholzii (strain DSM 13941 / HLO8): truA (A7NR34)
- Roseiflexus sp. (strain RS-1): truA (A5USG0)
- Roseobacter denitrificans (strain ATCC 33942 / OCh 114) (Erythrobacter sp. (strain OCh 114)) (Roseobacter denitrificans): truA (Q168C1)
- Ruegeria pomeroyi (strain ATCC 700808 / DSM 15171 / DSS-3) (Silicibacter pomeroyi): truA (Q5LNR0)
- Ruegeria sp. (strain TM1040) (Silicibacter sp.): truA (Q1GE00)
- Ruminiclostridium cellulolyticum (strain ATCC 35319 / DSM 5812 / JCM 6584 / H10) (Clostridium cellulolyticum): truA (B8I814)
- Salinibacter ruber (strain DSM 13855 / M31): truA (Q2S4S9)
- Salmonella agona (strain SL483): truA (B5EZQ2)
- Salmonella arizonae (strain ATCC BAA-731 / CDC346-86 / RSK2980): truA (A9MJ57)
- Salmonella choleraesuis (strain SC-B67): truA (Q57LY6)
- Salmonella dublin (strain CT_02021853): truA (B5FPL2)
- Salmonella enteritidis PT4 (strain P125109): truA (B5R349)
- Salmonella gallinarum (strain 287/91 / NCTC 13346): truA (B5RCJ3)
- Salmonella heidelberg (strain SL476): truA (B4TBN7)
- Salmonella newport (strain SL254): truA (B4SZP0)
- Salmonella paratyphi A (strain AKU_12601): truA (B5BCH8)
- Salmonella paratyphi A (strain ATCC 9150 / SARB42): truA (Q5PCV6)
- Salmonella paratyphi B (strain ATCC BAA-1250 / SPB7): truA (A9N476)
- Salmonella paratyphi C (strain RKS4594): truA (C0PZZ5)
- Salmonella schwarzengrund (strain CVM19633): truA (B4TQA4)
- Salmonella typhi: truA (Q8Z500)
- Salmonella typhimurium (strain LT2 / SGSC1412 / ATCC 700720): truA (Q8ZNB9)
- Shewanella amazonensis (strain ATCC BAA-1098 / SB2B): truA (A1S7J9)
- Shewanella baltica (strain OS155 / ATCC BAA-1091): truA (A3D666)
- Shewanella baltica (strain OS185): truA (A6WQ04)
- Shewanella baltica (strain OS195): truA (A9KTU7)
- Shewanella baltica (strain OS223): truA (B8EEB7)
- Shewanella denitrificans (strain OS217 / ATCC BAA-1090 / DSM 15013): truA (Q12P55)
- Shewanella frigidimarina (strain NCIMB 400): truA (Q084R8)
- Shewanella halifaxensis (strain HAW-EB4): truA (B0TKZ4)
- Shewanella loihica (strain ATCC BAA-1088 / PV-4): truA (A3QFC4)
- Shewanella pealeana (strain ATCC 700345 / ANG-SQ1): truA (A8H305)
- Shewanella piezotolerans (strain WP3 / JCM 13877): truA (B8CPW5)
- Shewanella putrefaciens (strain CN-32 / ATCC BAA-453): truA (A4Y879)
- Shewanella sediminis (strain HAW-EB3): truA (A8FTU0)
- Shewanella sp. (strain ANA-3): truA (A0KV94)
- Shewanella sp. (strain MR-4): truA (Q0HKB3)
- Shewanella sp. (strain MR-7): truA (Q0HWL5)
- Shewanella sp. (strain W3-18-1): truA (A1RIB0)
- Shewanella woodyi (strain ATCC 51908 / MS32): truA (B1KKN8)
- Shigella boydii serotype 18 (strain CDC 3083-94 / BS512): truA (B2TWA0)
- Shigella boydii serotype 4 (strain Sb227): truA (Q31YE0)
- Shigella dysenteriae serotype 1 (strain Sd197): truA (Q32DL8)
- Shigella flexneri: truA (Q83QR3)
- Shigella flexneri serotype 5b (strain 8401): truA (Q0T2G7)
- Shigella sonnei (strain Ss046): truA (Q3YZP3)
- Shouchella clausii (strain KSM-K16) (Alkalihalobacillus clausii): truA (Q5WLN0)
- Sinorhizobium fredii (strain NBRC 101917 / NGR234): truA (C3MF26)
- Sinorhizobium medicae (strain WSM419) (Ensifer medicae): truA (A6U5I6)
- Solibacter usitatus (strain Ellin6076): truA (Q01WL4)
- Solidesulfovibrio magneticus (strain ATCC 700980 / DSM 13731 / RS-1) (Desulfovibrio magneticus): truA (C4XPZ9)
- Sphingopyxis alaskensis (strain DSM 13593 / LMG 18877 / RB2256) (Sphingomonas alaskensis): truA (Q1GWK1)
- Spiroplasma kunkelii: truA (P60353)
- Staphylococcus aureus (strain COL): truA (Q5HDY9)
- Staphylococcus aureus (strain JH1): truA (A6U3U4)
- Staphylococcus aureus (strain JH9): truA (A5IV03)
- Staphylococcus aureus (strain MRSA252): truA (Q6GEL6)
- Staphylococcus aureus (strain MSSA476): truA (Q6G7A2)
- Staphylococcus aureus (strain MW2): truA (Q8NVB7)
- Staphylococcus aureus (strain Mu3 / ATCC 700698): truA (A7X5B5)
- Staphylococcus aureus (strain Mu50 / ATCC 700699): truA (P65848)
- Staphylococcus aureus (strain N315): truA (P65849)
- Staphylococcus aureus (strain NCTC 8325 / PS 47): truA (Q2FW37)
- Staphylococcus aureus (strain Newman): truA (A6QJ61)
- Staphylococcus aureus (strain USA300 / TCH1516): truA (A8Z326)
- Staphylococcus aureus (strain USA300): truA (Q2FES0)
- Staphylococcus aureus (strain bovine RF122 / ET3-1): truA (Q2YYM7)
- Staphylococcus carnosus (strain TM300): truA (B9DM46)
- Staphylococcus epidermidis (strain ATCC 12228 / FDA PCI 1200): truA (Q8CML6)
- Staphylococcus epidermidis (strain ATCC 35984 / DSM 28319 / BCRC 17069 / CCUG 31568 / BM 3577 / RP62A): truA (Q5HM30)
- Staphylococcus haemolyticus (strain JCSC1435): truA (Q4L882)
- Staphylococcus saprophyticus subsp. saprophyticus (strain ATCC 15305 / DSM 20229 / NCIMB 8711 / NCTC 7292 / S-41): truA (Q49ZD7)
- Stenotrophomonas maltophilia (strain K279a): truA (B2FNZ6)
- Stenotrophomonas maltophilia (strain R551-3): truA (B4SQV6)
- Streptococcus agalactiae serotype III (strain NEM316): truA (Q8E7Q5)
- Streptococcus agalactiae serotype Ia (strain ATCC 27591 / A909 / CDC SS700): truA (Q3K3S9)
- Streptococcus agalactiae serotype V (strain ATCC BAA-611 / 2603 V/R): truA (Q8CX20)
- Streptococcus equi subsp. equi (strain 4047): truA (C0M8L4)
- Streptococcus equi subsp. zooepidemicus (strain H70): truA (C0MFQ1)
- Streptococcus equi subsp. zooepidemicus (strain MGCS10565): truA (B4U545)
- Streptococcus gordonii (strain Challis / ATCC 35105 / BCRC 15272 / CH1 / DL1 / V288): truA (A8AVB3)
- Streptococcus mutans serotype c (strain ATCC 700610 / UA159): truA (Q8DWH1)
- Streptococcus pneumoniae (strain 70585): truA (C1C8I7)
- Streptococcus pneumoniae (strain ATCC 700669 / Spain 23F-1): truA (B8ZM12)
- Streptococcus pneumoniae (strain ATCC BAA-255 / R6): truA (Q8CWQ1)
- Streptococcus pneumoniae (strain CGSP14): truA (B2IRB1)
- Streptococcus pneumoniae (strain Hungary19A-6): truA (B1ID11)
- Streptococcus pneumoniae (strain JJA): truA (C1CFH9)
- Streptococcus pneumoniae (strain P1031): truA (C1CLU3)
- Streptococcus pneumoniae (strain Taiwan19F-14): truA (C1CSL6)
- Streptococcus pneumoniae serotype 19F (strain G54): truA (B5E6N8)
- Streptococcus pneumoniae serotype 2 (strain D39 / NCTC 7466): truA (Q04JF7)
- Streptococcus pneumoniae serotype 4 (strain ATCC BAA-334 / TIGR4): truA (Q97PL0)
- Streptococcus pyogenes serotype M1: truA (P65850)
- Streptococcus pyogenes serotype M12 (strain MGAS2096): truA (Q1J9W8)
- Streptococcus pyogenes serotype M12 (strain MGAS9429): truA (Q1JK16)
- Streptococcus pyogenes serotype M18 (strain MGAS8232): truA (P65851)
- Streptococcus pyogenes serotype M2 (strain MGAS10270): truA (Q1JF09)
- Streptococcus pyogenes serotype M28 (strain MGAS6180): truA (Q48RE4)
- Streptococcus pyogenes serotype M3 (strain ATCC BAA-595 / MGAS315): truA (P0DD46)
- Streptococcus pyogenes serotype M3 (strain SSI-1): truA (P0DD47)
- Streptococcus pyogenes serotype M4 (strain MGAS10750): truA (Q1J4W4)
- Streptococcus pyogenes serotype M49 (strain NZ131): truA (B5XIG6)
- Streptococcus pyogenes serotype M5 (strain Manfredo): truA (A2RCK6)
- Streptococcus pyogenes serotype M6 (strain ATCC BAA-946 / MGAS10394): truA (Q5XA03)
- Streptococcus sanguinis (strain SK36): truA (A3CQB8)
- Streptococcus suis (strain 05ZYH33): truA (A4VT40)
- Streptococcus suis (strain 98HAH33): truA (A4VZC6)
- Streptococcus thermophilus (strain ATCC BAA-250 / LMG 18311): truA (Q5M6C9)
- Streptococcus thermophilus (strain ATCC BAA-491 / LMD-9): truA (Q03MR4)
- Streptococcus thermophilus (strain CNRZ 1066): truA (Q5M1T6)
- Streptococcus uberis (strain ATCC BAA-854 / 0140J): truA (B9DTJ0)
- Streptomyces avermitilis (strain ATCC 31267 / DSM 46492 / JCM 5070 / NBRC 14893 / NCIMB 12804 / NRRL 8165 / MA-4680): truA (Q82DM1)
- Streptomyces coelicolor (strain ATCC BAA-471 / A3(2) / M145): truA (O86776)
- Streptomyces griseus subsp. griseus (strain JCM 4626 / CBS 651.72 / NBRC 13350 / KCC S-0626 / ISP 5235): truA (B1W3X8)
- Synechococcus sp. (strain ATCC 27144 / PCC 6301 / SAUG 1402/1) (Anacystis nidulans): truA (O24712)
- Synechococcus sp. (strain CC9605): truA (Q3AMQ5)
- Synechococcus sp. (strain CC9902): truA (Q3AW68)
- Synechocystis sp. (strain ATCC 27184 / PCC 6803 / Kazusa): truA (P73295)
- Syntrophomonas wolfei subsp. wolfei (strain DSM 2245B / Goettingen): truA (Q0AUL4)
- Syntrophotalea carbinolica (strain DSM 2380 / NBRC 103641 / GraBd1) (Pelobacter carbinolicus): truA (Q3A3B5)
- Thermoanaerobacter pseudethanolicus (strain ATCC 33223 / 39E) (Clostridium thermohydrosulfuricum): truA (B0KCN3)
- Thermoanaerobacter sp. (strain X514): truA (B0K5S6)
- Thermococcus gammatolerans (strain DSM 15229 / JCM 11827 / EJ3): truA (C5A7E9)
- Thermococcus kodakarensis (strain ATCC BAA-918 / JCM 12380 / KOD1) (Pyrococcus kodakaraensis (strain KOD1)): truA (Q5JI92)
- Thermococcus onnurineus (strain NA1): truA (B6YTJ2)
- Thermococcus sibiricus (strain DSM 12597 / MM 739): truA (C6A238)
- Thermodesulfovibrio yellowstonii (strain ATCC 51303 / DSM 11347 / YP87): truA (B5YGE4)
- Thermoplasma acidophilum (strain ATCC 25905 / DSM 1728 / JCM 9062 / NBRC 15155 / AMRC-C165): truA (Q9HJN5)
- Thermoplasma volcanium (strain ATCC 51530 / DSM 4299 / JCM 9571 / NBRC 15438 / GSS1): truA (Q979R4)
- Thermosipho africanus (strain TCF52B): truA (B7IHS2)
- Thermosipho melanesiensis (strain DSM 12029 / CIP 104789 / BI429): truA (A6LLJ7)
- Thermosynechococcus vestitus (strain NIES-2133 / IAM M-273 / BP-1): truA (Q8CWM6)
- Thermotoga maritima (strain ATCC 43589 / DSM 3109 / JCM 10099 / NBRC 100826 / MSB8): truA (Q9X1R0)
- Thermotoga neapolitana (strain ATCC 49049 / DSM 4359 / NBRC 107923 / NS-E): truA (B9K8Q0)
- Thermotoga petrophila (strain ATCC BAA-488 / DSM 13995 / JCM 10881 / RKU-1): truA (A5IM09)
- Thermotoga sp. (strain RQ2): truA (B1LB83)
- Thermus thermophilus (strain ATCC 27634 / DSM 579 / HB8): truA (Q5SHU9)
- Thermus thermophilus (strain ATCC BAA-163 / DSM 7039 / HB27): truA (Q72I65)
- Thiobacillus denitrificans (strain ATCC 25259 / T1): truA (Q3SHL7)
- Tolumonas auensis (strain DSM 9187 / NBRC 110442 / TA 4): truA (C4LF13)
- Treponema denticola (strain ATCC 35405 / DSM 14222 / CIP 103919 / JCM 8153 / KCTC 15104): truA (Q73KE3)
- Treponema pallidum (strain DSM 117211 / Nichols): truA (O83802)
- Treponema pallidum subsp. pallidum (strain SS14): truA (B2S468)
- Tropheryma whipplei (strain TW08/27) (Whipple's bacillus): truA (Q820Z2)
- Tropheryma whipplei (strain Twist) (Whipple's bacillus): truA (Q83G11)
- Ureaplasma parvum serovar 3 (strain ATCC 27815 / 27 / NCTC 11736): truA (B1AJH7)
- Ureaplasma parvum serovar 3 (strain ATCC 700970): truA (Q9PPV4)
- Ureaplasma urealyticum serovar 10 (strain ATCC 33699 / Western): truA (B5ZC44)
- Variovorax paradoxus (strain S110): truA (C5CSH0)
- Verminephrobacter eiseniae (strain EF01-2): truA (A1WSF3)
- Vibrio atlanticus (strain LGP32) (Vibrio splendidus (strain Mel32)): truA (B7VL84)
- Vibrio campbellii (strain ATCC BAA-1116): truA (A7MS76)
- Vibrio cholerae serotype O1 (strain ATCC 39315 / El Tor Inaba N16961): truA (Q9KTA4)
- Vibrio cholerae serotype O1 (strain ATCC 39541 / Classical Ogawa 395 / O395): truA (A5F2T4)
- Vibrio cholerae serotype O1 (strain M66-2): truA (C3LTP7)
- Vibrio parahaemolyticus serotype O3:K6 (strain RIMD 2210633): truA (Q87MP1)
- Vibrio vulnificus (strain CMCP6): truA (Q8CWK3)
- Vibrio vulnificus (strain YJ016): truA (Q7M7J4)
- Wigglesworthia glossinidia brevipalpis: truA (Q8D2P5)
- Wolbachia pipientis subsp. Culex pipiens (strain wPip): truA (B3CMC1)
- Wolbachia pipientis wMel: truA (Q73G93)
- Wolbachia sp. subsp. Drosophila simulans (strain wRi): truA (C0R4F9)
- Wolinella succinogenes (strain ATCC 29543 / DSM 1740 / CCUG 13145 / JCM 31913 / LMG 7466 / NCTC 11488 / FDC 602W) (Vibrio succinogenes): truA (Q7M9U3)
- Xanthobacter versatilis: truA (A7IKI9)
- Xanthomonas campestris pv. campestris (strain 8004): truA (Q4UWD5)
- Xanthomonas campestris pv. campestris (strain ATCC 33913 / DSM 3586 / NCPPB 528 / LMG 568 / P 25): truA (Q8P7R5)
- Xanthomonas campestris pv. campestris (strain B100): truA (B0RR81)
- Xanthomonas citri pv. citri (strain 306): truA (Q8PJ25)
- Xanthomonas euvesicatoria pv. vesicatoria (strain 85-10) (Xanthomonas campestris pv. vesicatoria): truA (Q3BRL0)
- Xanthomonas oryzae pv. oryzae (strain KACC10331 / KXO85): truA (Q5GXR2)
- Xanthomonas oryzae pv. oryzae (strain MAFF 311018): truA (Q2P0T9)
- Xanthomonas oryzae pv. oryzae (strain PXO99A): truA (B2SVP0)
- Xenopus laevis (African clawed frog): pusl1 (Q6GQ53)
- Xylella fastidiosa (strain 9a5c): truA (Q9PDK6)
- Xylella fastidiosa (strain M12): truA (B0U6K4)
- Xylella fastidiosa (strain M23): truA (B2I9J0)
- Xylella fastidiosa (strain Temecula1 / ATCC 700964): truA (Q87DS1)
- Yersinia pestis: truA (Q8ZD27)
- Yersinia pseudotuberculosis serotype I (strain IP32953): truA (Q668W9)
- Yersinia pseudotuberculosis serotype O:1b (strain IP 31758): truA (A7FGM1)
- Zymomonas mobilis subsp. mobilis (strain ATCC 31821 / ZM4 / CP4): truA (Q9REQ0)
